A compound

Properties:
* Formula: C6H7NO4
* Exact mass: 157.0375
* Mol weight: 157.12

Reactions:
* 2-Oxoadipate + Ammonia + NAD+ <=> this compound + NADH + H+ + H2O (R01937, EC 1.5.1.-)
* 2-Oxoadipate + Ammonia + NADP+ <=> this compound + NADPH + H+ + H2O (R01938, EC 1.5.1.-)
* this compound + H2O <=> gamma-Oxalocrotonate + Ammonia (R03887, EC 3.5.99.5)
* 2-Aminomuconate semialdehyde + NAD+ + H2O <=> this compound + H+ + NADH (R03889, EC 1.2.1.32)
* this compound + H2O <=> 2-Hydroxymuconate + Ammonia (R11532, EC 3.5.99.11)

Pathways:
* Tryptophan metabolism (map00380)
* Metabolic pathways (map01100)

Modules:
* Tryptophan metabolism, tryptophan => kynurenine => this compound (M00038)

Classification:
* Lipids > FA  Fatty acyls > FA01 Fatty Acids and Conjugates > FA0117 Dicarboxylic acids

The compound described above: 2-Aminomuconate
KEGG compound C02220
Also called: 2-Aminomuconic acid; o-Aminomuconate; (2E,4Z)-2-Aminohexa-2,4-dienedioate; (2E,4Z)-2-Aminohexa-2,4-dienedioic acid

Cross-references:
* PubChem: 5285
* ChEBI: 16886
* LIPIDMAPS: LMFA01170082
* J-GLOBAL: J1.127.187A
